Causal activity model. Organism: Danio rerio.

1. activity of lama5 [mutant phenotype: PMID 42274464]
   is causally upstream of or within posterior lateral line neuromast primordium migration [mutant phenotype: PMID 42274464]

Gene products: lama5

Model: Posterior lateral line primordium migration and deposition enabled by lama5 Drer